MNXR168658: reaction in the MetaNetX namespace

Reaction: (5Z,8Z,11Z,14Z)-eicosatetraenoate (MNXM1107770) + sphinganine (MNXM733692) = N-(5Z,8Z,11Z,14Z-eicosatetraenoyl)-sphinganine (MNXM147177) + H2O (WATER)
Mass and charge balanced.

The same reaction in each source database:
- Rhea 45376: N-(5Z,8Z,11Z,14Z-eicosatetraenoyl)-sphinganine + H2O = sphinganine + (5Z,8Z,11Z,14Z)-eicosatetraenoate
